Automatic matches of the figure's words to Homo sapiens gene names (unchecked): MAPK1, BCL2, MAPK3, IGF1R, PIK3CA, MAP2K2, GRB2, BAK1, RPLP0, BRAF, PDPK1, KRAS, NRAS, EGF, BMP2, SOS1, AKT1, RASSF1, TP53, CCL26, VEGFA, IL33, GAPDH, GAPDHP44, EGFR, MIF, AMH, S100A8, S100A9, IL27, MYDGF, IL17F, CXCL5, TGFA, IL10RA, CXCL12, CCR5, CCL20, CCR3, CCR6, IL15, NAMPT, B2M, CCL11, IL1R1, CCL7, IL17A, CX3CR1, CCL1, CCR8, OSM, CCM2, CXCL2, CD40LG, CCR4, CNOT6, CCR2, CXCL1, CSF2, CSF1, CXCR2, CCL13, IL21, IL22, IL13, CCL23, CXCL3, IL5RA, TNFSF13B, IL10RB, TNFSF4, IL5, TNF, CXCL10, CXCL8, CCL2, CCL24, CSF3, IL1B, CCL3, TNFSF10, IL1RN, IL1A, CCL15, CCL15-CCL14, IL16, CS, CCL5, CCL8, IL17C, CCL16

Caption: (A) Merged co-expressed gene network of inflammatory pathway including NSCLC and CAD up-regulated genes showing VEGFA gene as a common node. (B) Merged co-expressed gene network of inflammatory pathway including NSCLC and CAD down-regulated genes showing AIMP1 gene as a common node.
Paper: R-loop modulated epigenetic regulation in T helper cells mechanistically associates coronary artery disease and non-small cell lung cancer. Sudeshna Rakshit, et al. Transl Oncol. 2021 Oct;14(10):101189. PMC8348198, F3a
Pathway figure: R-loop modulated epigenetic regulation in T helper cells mechanistically associates coronary artery disease and non-small cell lung cancer
